Rassf1 (MGI:MGI:1928386)
Organism: Mus musculus
Type: Gene Ontology causal activity model

Annotated activities:
- Rassf1 has protein binding; input Hras [PMID 18596699]